8 reactions in ModelSEED biochemistry, ordered through shared intermediates.

1. NADPH + S-Adenosyl-L-methionine + Acetyl-CoA + 3 H+ + 3 Malonyl-CoA => H2O + NADP + 4 CoA + 3 CO2 + S-Adenosyl-homocysteine + 3-methylorcinaldehyde
  unnamed reaction, rxn42538
2. O2 + H+ + NADH-P-OR-NOP + 3-methylorcinaldehyde <=> H2O + NAD-P-OR-NOP + (2R,6Z)-2-hydroxy-6-(hydroxymethylidene)-2,5-dimethylcyclohex-4-ene-1,3-dione
  unnamed reaction, rxn40828
3. O2 + 2-Oxoglutarate + (2R,6Z)-2-hydroxy-6-(hydroxymethylidene)-2,5-dimethylcyclohex-4-ene-1,3-dione => H2O + CO2 + Succinate + H+ + 4,7-dihydroxy-2-methyl-5-oxocyclohepta-1,3,6-triene-1-carbaldehyde
  unnamed reaction, rxn42631
4. O2 + Reduced flavin + 4,7-dihydroxy-2-methyl-5-oxocyclohepta-1,3,6-triene-1-carbaldehyde <=> H2O + Flavin + 1,6,8-trihydroxy-1H,3H-cyclohepta[c]furan-5-one
  unnamed reaction, rxn46525
5. NADPH + O2 + 1,6,8-trihydroxy-1H,3H-cyclohepta[c]furan-5-one => 2 H2O + NADP + stipitalide
  unnamed reaction, rxn48313
6. NADPH + O2 + H+ + stipitalide => H2O + NADP + stipitaldehydate
  unnamed reaction, rxn45421
7. NADPH + O2 + H+ + stipitaldehydate => 2 H2O + NADP + Stipitatonate
  unnamed reaction, rxn42936
8. H2O + Stipitatonate => CO2 + H+ + Stipitatate
  Stipitatonate carboxy-lyase (decyclizing), rxn02656; EC 4.1.1.60

Name of this MetaCyc pathway: stipitatate biosynthesis
Classes: Secondary Metabolite Biosynthesis